TLR7: innate immunity interactions
Curated in InnateDB. Organism: Homo sapiens.

MYD88 physically interacts with TLR7 (physical interaction). two hybrid, PMID 16482509; two hybrid, PMID 21988832
TLR7 interacts with BCL6 (transcriptional regulation; TLR7 dna). chromatin immunoprecipitation assay, B cell, ascites, PMID 19965633
TLR7 interacts with CD14 (physical association; CD14 dna). anti tag coimmunoprecipitation, epithelial cell, embryonic kidney cell line, PMID 21078886
TLR7 physically interacts with TLR8 (physical interaction). anti tag coimmunoprecipitation, kidney cell line, PMID 17040905